a (2E,6S)-6-methyloct-2-enoyl-[acp] (cpd48540) in ModelSEED biochemistry

formula C23H40N3O9PR2S, charge 0; SMILES *[NH2+][C@@H](COP(=O)([O-])OCC(C)(C)[C@@H](O)C(=O)NCCC(=O)NCCSC(=O)/C=C/CC[C@@H](C)CC)C(*)=O

MetaCyc 6-Methyl-Oct-2-enoyl-ACPs

Formed in:
- a (3R,6S)-3-hydroxy-6-methyloctanoyl-[acp] <=> H2O + a (2E,6S)-6-methyloct-2-enoyl-[acp] (rxn57747)
- NADP + a (6S)-6-methyloctanoyl-[acp] <=> NADPH + H+ + a (2E,6S)-6-methyloct-2-enoyl-[acp] (rxn57963)
- NAD + a (6S)-6-methyloctanoyl-[acp] <=> NADH + H+ + a (2E,6S)-6-methyloct-2-enoyl-[acp] (rxn58027)